Organism: Homo sapiens
Assembly: Heterodimer

Components:
ATP11C (Phospholipid-transporting ATPase IG, UniProt Q8NB49), 1 copy
CDC50A (Cell cycle control protein 50A, UniProt Q9NV96), 1 copy

EC: 7.6.2.1
Rhea reactions: RHEA:38567
Evidence: physical interaction evidence used in manual assertion (ECO:0000353); intact:EBI-25508137
References: PMID 27458383, PMID 26567335, PMID 20961850, PMID 30509129, PMID 25315773, PMID 21914794

Complex: ATP11C-CDC50A P4-ATPase complex
Complex Portal accession: CPX-6312
Also called: Class 6 flippase complex; ATP11C-CDC50A flippase complex

A membrane pump which actively translocates, or flips, phospholipids across cell membranes from the exoplasmic to the cytoplasmic leaflet of the lipid bilayer. This generates and maintains membrane lipid asymmetry, a property essential for a wide variety of cellular processes such as vesicle budding and intracellular vesicle trafficking. Transport is accomplished by cyclic changes between two main enzyme conformations, during which the ATP11C ATPase is phosphorylated by ATP at a conserved aspartate residue (Asp-412) and subsequently dephosphorylated. CDC50 proteins are required for transport of P4‐ATPases from the endoplasmic reticulum to their final destinations and may also affect the catalytic cycle of the complex. Preferentially translocates phosphatidylethanolamine and phosphatidylserine in the plasma membrane.

Properties: ATP-dependent phosphorylation induces a large rotational movement of the actuator domain of the ATPase around the phosphorylation site in the phosphorylation domain. This is accompanied by lateral shifts of the first and second transmembrane helices, thereby allowing phospholipid binding. The phospholipid head group passes through the hydrophilic cleft, while the acyl chain is exposed toward the lipid environment.

Gene Ontology: plasma membrane (GO:0005886); ATP binding (GO:0005524); ATPase activity (GO:0016887); phospholipid-translocating ATPase complex (GO:1990531); phosphatidylserine flippase activity (GO:0140346); phosphatidylethanolamine flippase activity (GO:0090555)